Type: protein
Organism: Homo sapiens

Targets:
- [this protein] down-regulates the activity of NLRP3 by binding. PMID 31387986
- [this protein] is a component of KATP channel (complex). PMID 28842488

Regulator: KCNJ8
Identifier: Q15842
Protein name: ATP-sensitive inward rectifier potassium channel 8